Rv0339c regulon
Mycobacterium tuberculosis H37Rv, CoryneRegNet 7

Regulator gene: transcriptional regulator

Activated targets (2):
- Rv0339c, transcriptional regulator: site CCGGACCGGCGTAGGGGTGCCC, experimental (Minch et al. 2015), PMID 25581030
- iniB (Rv0341), isoniazid inducible protein IniB: site CCGGACCGGCGTAGGGGTGCCC, experimental (Minch et al. 2015), PMID 25581030

Repressed targets (1):
- panB (Rv2225), 3-methyl-2-oxobutanoate hydroxymethyltransferase: site TCGACTACGACCGCCC, experimental (Minch et al. 2015), PMID 25581030
